A KEGG ortholog group

[Functional classification]
  KEGG Orthology (KO) > Brite Hierarchies > Protein families: genetic information processing > Ribosome biogenesis
  Ribosome biogenesis > Eukaryotic type > 90S particles > Other 90S particles

This ortholog is ribosomal RNA assembly protein.
KEGG ortholog K06961
Symbol: KRR1

[Genes in model organisms]
  Homo sapiens (human): KRR1
  Mus musculus (house mouse): Krr1
  Drosophila melanogaster (fruit fly): dbe
  Caenorhabditis elegans (nematode): krr-1
  Saccharomyces cerevisiae (budding yeast): KRR1
  Arabidopsis thaliana (thale cress): AT5G08420
  Rattus norvegicus (rat): Krr1
  Danio rerio (zebrafish): krr1
  Schizosaccharomyces pombe (fission yeast): mis3
  Oryza sativa japonica (Japanese rice): 4348775, 9270811

[Cross-references]
  COG: COG1094

[References]
  Sasaki T et al. Yeast Krr1p physically and functionally interacts with a novel essential Kri1p, and both proteins are required for 40S ribosome biogenesis in the nucleolus. Mol Cell Biol 20:7971-9 (2000) PMID:11027267
